MNXR111861: R08309

Reaction: 3-Carbamoyl-2-phenylpropionaldehyde (MNXM3835) = 4-Hydroxy-5-phenyltetrahydro-1,3-oxazin-2-one (MNXM6882)
Mass and charge balanced.
Compounds:
- 3-Carbamoyl-2-phenylpropionaldehyde (MNXM3835; chebi:80586), C10H11NO3, charge 0, SMILES NC(=O)OCC(C=O)C1=CC=CC=C1
- 4-Hydroxy-5-phenyltetrahydro-1,3-oxazin-2-one (MNXM6882; chebi:80593), C10H11NO3, charge 0, SMILES O=C1NC(O)C(C2=CC=CC=C2)CO1

The same reaction in each source database:
- KEGG R08309: 3-Carbamoyl-2-phenylpropionaldehyde <=> 4-Hydroxy-5-phenyltetrahydro-1,3-oxazin-2-one
- ModelSEED rxn11837 (R08309): 3-Carbamoyl-2-phenylpropionaldehyde = 4-Hydroxy-5-phenyltetrahydro-1,3-oxazin-2-one
